Type: protein
Organism: Homo sapiens

Curated causal relations that act on it:
PPARG (Peroxisome proliferator-activated receptor gamma) down-regulates the activity of [this protein] by binding.
  Evidence (PMID 28974683; Homo sapiens, THP-1 cell): This truncated PPARγ translocates to mitochondria, where it directly interacts with medium-chain acyl-CoA dehydrogenase (MCAD). This binding event attenuates MCAD activity and inhibits fatty acid oxidation

Regulated entity: ACADM
Identifier: P11310
Protein name: Medium-chain specific acyl-CoA dehydrogenase, mitochondrial